Gene cluster studied by experiment.
Organism: Chitinophaga pinensis
Genome: NC_013132.1 , 8430021-8450532
Loci: Cpin_6730-Cpin_6742
Evidence: mass spectrometry, high performance anion exchange chromatography
PMID: 28069559

Genes in order:

CPIN_RS33320, 1-972 (-): CAZyme, GH43_34
CPIN_RS33325, 1168-1845 (+): transcription factor, GerE,DBD-SUPERFAMILY + 0039939
CPIN_RS33330, 2001-3185 (+): signal transduction protein, FecR
CPIN_RS33335, 3381-6746 (+): transporter, TC 1.B.14.6.13
CPIN_RS33340, 6765-8405 (+): transporter, TC 8.A.46.2.2
CPIN_RS33345, 8569-10026 (-): CAZyme, GH30_1
CPIN_RS33350, 10049-11452 (-): CAZyme, GH30_3
CPIN_RS33355, 11503-12363 (-): CAZyme, GH16_3
CPIN_RS33360, 12541-13398 (-): hypothetical protein
CPIN_RS33365, 13443-14984 (-): RagB/SusD family nutrient uptake outer membrane protein
CPIN_RS33370, 15006-18356 (-): transporter, TC 1.B.14.6.1
CPIN_RS33375, 18648-19838 (-): signal transduction protein, FecR
CPIN_RS33380, 19922-20512 (-): transcription factor, DBD-SUPERFAMILY + 0043095

This is beta-glucan degradation locus of Chitinophaga pinensis (PUL0435).